An enzyme class
Reactions measured:
- ATP + H2O <-> ADP + Phosphate
- H2O + GTP <-> Phosphate + GDP

EC 2.3.1.193, tRNAMet cytidine acetyltransferase (SABIO-RK enzyme)
Other names: acetyl-CoA: [elongator tRNAMet]-cytidine34 N4-acetyltransferase (ATP-hydrolysing); YpfI; TmcA
Class: Transferases > Acyltransferases > Acyltransferases